Left side:
- 26-oxohexacosanoate: CHEBI:76311; formula C26H49O3, charge -1; SMILES O=CCCCCCCCCCCCCCCCCCCCCCCCCC(=O)[O-]
- NAD(+) [NAD(1−)]: CHEBI:57540; formula C21H26N7O14P2, charge -1; SMILES NC(=O)c1ccc[n+]([C@@H]2O[C@H](COP(=O)([O-])OP(=O)([O-])OC[C@H]3O[C@@H](n4cnc5c(N)ncnc54)[C@H](O)[C@@H]3O)[C@@H](O)[C@H]2O)c1
- H2O [water]: CHEBI:15377; formula H2O, charge 0; SMILES O
Right side:
- hexacosanedioate [hexacosanedioate(2−)]: CHEBI:76312; formula C26H48O4, charge -2; SMILES O=C([O-])CCCCCCCCCCCCCCCCCCCCCCCCC(=O)[O-]
- NADH [NADH(2−)]: CHEBI:57945; formula C21H27N7O14P2, charge -2; SMILES NC(=O)C1=CN([C@@H]2O[C@H](COP(=O)([O-])OP(=O)([O-])OC[C@H]3O[C@@H](n4cnc5c(N)ncnc54)[C@H](O)[C@@H]3O)[C@@H](O)[C@H]2O)C=CC1
- 2 x H(+) [hydron]: CHEBI:15378; formula H, charge 1; SMILES [H+]
Reaction SMILES (left to right): O=CCCCCCCCCCCCCCCCCCCCCCCCCC(=O)[O-].NC(=O)C1=CC=C[N+]([C@@H]2O[C@H](COP(=O)([O-])OP(=O)([O-])OC[C@H]3O[C@@H](N4C=NC5=C4N=CN=C5N)[C@H](O)[C@@H]3O)[C@@H](O)[C@H]2O)=C1.[H]O[H]>>O=C([O-])CCCCCCCCCCCCCCCCCCCCCCCCC(=O)[O-].NC(=O)C1=CN([C@@H]2O[C@H](COP(=O)([O-])OP(=O)([O-])OC[C@H]3O[C@@H](N4C=NC5=C4N=CN=C5N)[C@H](O)[C@@H]3O)[C@@H](O)[C@H]2O)C=CC1.[H+].[H+]
Status: approved, chemically balanced.

Literature: PMID:18182499

These participants make up RHEA:40095: 26-oxohexacosanoate + NAD(+) + H2O = hexacosanedioate + NADH + 2 H(+)
Gene Ontology function: GO:0050061 long-chain fatty aldehyde dehydrogenase (NAD+) activity
Specific form of: a long-chain fatty aldehyde + NAD(+) + H2O = a long-chain fatty acid + NADH + 2 H(+) (RHEA:10652)
